Hectd1: innate immunity interactions
Curated in InnateDB. Organism: Mus musculus.

Zfp322a interacts with Hectd1 (physical association; Hectd1 dna). chromatin immunoprecipitation array, embryonic stem cell line, PMID 24550733